MPG (N-methylpurine-DNA glycosylase)
Signalling relations curated in SPIKE. Organism: Homo sapiens.

- Member of: DNA glycosylases (family)
- Downstream: MPG inhibits (-) ESR1 by transcription regulation [Kovtun 2007, PMID 17129768]
- Downstream: MPG activates (+) MBD1 by physical interaction [Kovtun 2007, PMID 17129768]
- Interacts with: MIF (Y2H) [PMID 17145710, 17353931]; GSTM3 (Y2H) [PMID 17145710, 17353931]; SET (IP) [PMID 17353931]; FBLN1 (Y2H) [PMID 17145710, 17353931]; REXO2 (Y2H) [PMID 17145710]; CAPZA1 (Y2H) [PMID 17145710]; PSMA2 (Y2H) [PMID 17145710]; PSMA1 (Y2H) [PMID 17145710, 17353931]; PSMA3 (IP) [PMID 17353931]; PSMC2 (Y2H) [PMID 17145710]; PSMD7 (Y2H) [PMID 17145710]; PRNP [PMID 18482256]; MOB1A (Y2H) [PMID 17145710, 17353931]; RAD23A (IP) [PMID 16713569]; RAD23B (IP) [PMID 16713569]; RANBP1 (Y2H) [PMID 17145710, 17353931]; HSPE1 (Y2H) [PMID 17145710]; PIN4 (Y2H) [PMID 17145710]; ATP5PO (Y2H) [PMID 17145710, 17353931]; RAB7B (IP) [PMID 17353931]; RPS29 (Y2H) [PMID 17145710]; RPL35A (Y2H) [PMID 17145710]; LRRC59 (Y2H) [PMID 17145710, 17353931]; GOT2 (IP) [PMID 17353931]; NUDT21 (Y2H) [PMID 17145710, 17353931]
- Interacts with: PGRMC1 (Y2H) [PMID 17145710, 17353931]; SFN (IP) [PMID 17353931]; ETFA (Y2H) [PMID 17145710]; RAB7A (Y2H) [PMID 17145710]; MPG (IP) [PMID 17353931]; MPG (IP) [PMID 17353931]; CACYBP (Y2H) [PMID 17145710, 17353931]; MACF1 (Y2H) [PMID 17145710, 17353931]; SLC25A5 (IP) [PMID 17353931]; PAFAH1B2 (Y2H) [PMID 17145710]; ACAT1 (Y2H) [PMID 17145710]; GTPBP3 (IP) [PMID 17353931]